Organism: Homo sapiens

Causal relations, from stimulus to outcome:
1. IGF1 (Insulin-like growth factor 1) up-regulates IGF1R by binding.
  Evidence (PMID 19029956; Homo sapiens): At the cellular level, the ligands IGF1, IGF2 and insulin bind to various members of the insulin receptor (IR) - IGF1 receptor (IGF1R) family.
2. IGF1 up-regulates the activity of IGF1R by binding.
  Evidence (PMID 21798082; Homo sapiens): Binding of IGF1 to its receptor leads to activation of its intrinsic tyrosine kinase and autophosphorylation, thus generating docking sites for insulin receptor substrate (IRS), which is also phosphorylated by the IGF1 receptor.
3. IGFBP5 (Insulin-like growth factor-binding protein 5) up-regulates the activity of Skeletal_muscle_differentiation (phenotype) (indirect).
  Evidence (PMID 18762576; Mus musculus, C2C12 cell): These findings suggest that IGFBP-5 promotes muscle cell differentiation by binding to and switching on the IGF-II auto-regulation loop.
4. ZBTB16 (Zinc finger and BTB domain-containing protein 16) represses the expression of miR-146a (microRNA) by transcriptional regulation.
  Evidence (PMID 22327366; Homo sapiens): In endothelial cells. KLF2 binds to the promoter and induces a signi cant upregulation of the miR-143/145 cluster
5. NfKb-p65/p50 (complex: NFKB1, RELA) up-regulates the quantity of miR-155 (microRNA) by transcriptional regulation (indirect).
  Evidence (PMID 26055960; Homo sapiens): Our results suggest that activating mutation of FLT3 in AML can lead, to increased expression of miR-155, which then causes down-regulation of SPI1 and CEBPB and consequently causes block of myeloid differentiation.
6. NfKb-p65/p50 (complex) down-regulates MYOD1.
  Evidence (PMID 20219869; Homo sapiens, skeletal muscle): Furthermore, NF-kB activation can cause destabilization of MyoD mRNA and degradation of MyoD protein (35, 49), which would further impede muscle differentiation
7. NfKb-p65/p50 (complex) increases the expression of miR-155 (microRNA) by transcriptional regulation (indirect).
  Evidence (PMID 18619954; Mus musculus): We found that directed expression of MRFs in the neural tube of chicken embryos induced ectopic expression of miR-1 and miR-206. Conversely, the lack of Myf5 but not of MyoD resulted in a loss of miR-1 and miR-206 expression.
8. miR-4784 (microRNA) increases the expression of AHDC1.
  Evidence (PMID 19933931; Mus musculus): The activation state of the IGF-1 signal transduction cascade reciprocally regulates miR-1 expression through the Foxo3a transcription factor;
9. miR221 (microRNA) represses the expression of ZEB2 by destabilization.
  Evidence (PMID 26762731; Mus musculus): We identified miR-143 as a regulator of the insulin growth factor-binding protein 5 (Igfbp5) in primary myoblasts and show that the expression of miR-143 and its target gene is disrupted in satellite cells from old mice.
10. miR221 (microRNA) down-regulates the quantity of MEOX2.
  Evidence (PMID 20819939; Mus musculus): We show that miR-1 and miR-206 facilitate satellite cell differentiation by restricting their proliferative potential. We identify Pax7 as one of the direct regulatory targets of miR-1 and miR-206. Inhibition of miR-1 and miR-206 substantially enhances satellite cell proliferation and increases Pax7 protein level in vivo
11. ZEB2 (Zinc finger E-box-binding homeobox 2) represses the expression of MEOX2 by transcriptional regulation.
  Evidence (PMID 20516212; Homo sapiens): ZEB2 represses GAX transcription through multiple up- stream consensus binding sites.
12. IGF1R (Insulin-like growth factor 1 receptor) up-regulates IGF1R by phosphorylation at Tyr973 (RLGNGVLyASVNPEY), Tyr1165 (RDIYETDyYRKGGKG).
  Evidence (PMID 7493944; in vitro): The insulin-like growth factor type I (IGF-I) receptor can become tyrosine phosphorylated and enzymatically activated either in response to ligand or because of the activity of the Src tyrosine kinase. We mapped the sites of IGF-I receptor autophosphorylation to peptides representing three different receptor domains: tyrosines 943 and 950 in the juxtamembrane region; tyrosines 1131, 1135, and 1136 within the kinase domain; and tyrosine 1316 in the carboxyl-terminal domain.
  Evidence (PMID 7493944; Homo sapiens): Insulin and insulin-like growth factor (IGF-I) receptors are heterotetrameric proteins consisting of two alpha-and two beta-subunits and members of the transmembrane tyrosine kinase receptors. Specific ligand binding to the receptor triggers a cascade of intracellular events, which begins with autophosphorylation of several tyrosine residues of the beta-subunit of the receptor.
13. IGF1R up-regulates the activity of IGF1R by phosphorylation at Tyr1161 (FGMTRDIyETDYYRK), Tyr1166 (DIYETDYyRKGGKGL), Tyr980 (YASVNPEyFSAADVY), Tyr1346 (SFDERQPyAHMNGGR).
  Evidence (PMID 8940173; in vitro): The insulin-like growth factor type I (IGF-I) receptor can become tyrosine phosphorylated and enzymatically activated either in response to ligand or because of the activity of the Src tyrosine kinaseWe mapped the sites of IGF-I receptor autophosphorylation to peptides representing three different receptor domains: tyrosines 943 and 950 in the juxtamembrane region; tyrosines 1131, 1135, and 1136 within the kinase domain; and tyrosine 1316 in the carboxyl-terminal domain.
  Evidence (PMID 7493944; Homo sapiens): Insulin and insulin-like growth factor (igf-i) receptors are heterotetrameric proteins consisting of two alpha-and two beta-subunits and members of the transmembrane tyrosine kinase receptors. Specific ligand binding to the receptor triggers a cascade of intracellular events, which begins with autophosphorylation of several tyrosine residues of the beta-subunit of the receptor.
  Evidence (PMID 7493944; in vitro): The insulin-like growth factor type I (IGF-I) receptor can become tyrosine phosphorylated and enzymatically activated either in response to ligand or because of the activity of the Src tyrosine kinase. We mapped the sites of IGF-I receptor autophosphorylation to peptides representing three different receptor domains: tyrosines 943 and 950 in the juxtamembrane region; tyrosines 1131, 1135, and 1136 within the kinase domain; and tyrosine 1316 in the carboxyl-terminal domain.
14. IGF1R up-regulates IRS1 by phosphorylation at Tyr941 (EETGTEEyMKMDLGP), Tyr896 (EPKSPGEyVNIEFGS), Tyr465 (GEEELSNyICMGGKG), Tyr632 (GRKGSGDyMPMSPKS), Tyr1179 (GLENGLNyIDLDLVK), Tyr989 (VPSSRGDyMTMQMSC), Tyr1229 (SSEDLSAyASISFQK), Tyr612 (TLHTDDGyMPMSPGV).
  Evidence (PMID 17827393; Homo sapiens): Furthermore, IGF-1 stimulates tyrosine phosphorylation of insulin receptor substrate-1 (IRS-1) and IRS-2 and their association with the p85 subunit of phosphoinositide-3 kinase (PI3K).
  Evidence (PMID 15829723; Homo sapiens, skeletal muscle): IGF-I binding to its receptor activates the kinase activity of the receptor, which then recruits the insulin response substrate-1, causing activation of phosphatidyl-inositol-3 kinase (PI3K) to phosphorylate Akt.
  Evidence (PMID 21798082; Homo sapiens): Binding of IGF1 to its receptor leads to activation of its intrinsic tyrosine kinase and autophosphorylation, thus generating docking sites for insulin receptor substrate (IRS), which is also phosphorylated by the IGF1 receptor.
15. IGF1R up-regulates the activity of AKT1 (indirect).
  Evidence (PMID 11715022; Mus musculus): We show that IGF-1 unexpectedly acts via Akt to antagonize calcineurin signalling during myotube hypertrophy.
16. IGF1R up-regulates PDPK1 by phosphorylation at Tyr373 (SEDDEDCyGNYDNLL), Tyr376 (DEDCYGNyDNLLSQF).
  Evidence (PMID 20643654; Homo sapiens): Previous studies indicate that optimal activation of PDK1 requires phosphorylation of Tyr373/376 (11, 12, 14, 17), and growth factor receptor activation leads to PDK1 recruitment to the plasma membrane, followed by sequential phosphorylation of Tyr9 and then Tyr373/376
  Evidence (PMID 20643654; Homo sapiens): Previous studies indicate that optimal activation of PDK1 requires phosphorylation of Tyr373/376, and growth factor receptor activation leads to PDK1 recruitment to the plasma membrane, followed by sequential phosphorylation of Tyr9 and then Tyr373/376
  Evidence (PMID 20044479; in vitro): IGF-1R Directly Interacts with and Phosphorylates PDK1 in Vitro
  Evidence (PMID 20044479; Homo sapiens): We have described that upon ligand binding, igf-1r directly interacts with and phosphorylates pdk1 at tyr373/376
17. MYOD1 (Myoblast determination protein 1) up-regulates Skeletal_muscle_differentiation (phenotype) (indirect).
  Evidence (PMID 8288123; Homo sapiens): The myogenic regulators myod, myogenin, myf5, and mrf4 share -80% amino acid identity within a basic helix-loop-helix (bHLH) motif that mediates dimerization and dna binding. [...] myogenic bHLH proteins form heterodimers with ubiquitous bHLH proteins, known as e proteins, and activate the transcription of muscle-specific genes by binding to the e-box consensus sequence (canntg) in muscle gene promoters and enhancers.
18. MYOD1 increases the expression of MYOG by transcriptional regulation.
  Evidence (PMID 12694204; skeletal muscle): We conclude that MyoD is the major MRF that binds to the E-box from the myogenin promoter during differentiation.
  Evidence (PMID 18676376; Homo sapiens): provide a novel transcriptional paradigm for the first steps of myogenesis, where a calcineurin/NFATc3 pathway regulates myogenin induction in cooperation with MyoD during myogenesis.
  Evidence (PMID 15870273; Homo sapiens, muscle): We observed that the homeodomain factor pbx1, which cooperates with myod to stimulate myogenin expression, is constitutively bound to the myogenin promoter in a swi/snf-independent manner, suggesting a two-step mechanism in which myod initially interacts indirectly with the myogenin promoter and attracts chromatin-remodeling enzymes, which then facilitate direct binding by myod and other regulatory proteins.
  Evidence (PMID 15870273; skeletal muscle): We suggest that the interaction between MyoD and Pbx is necessary to initially target MyoD to the myogenin promoter
19. miR-155 (microRNA) represses the expression of MYC by post transcriptional regulation.
  Evidence (PMID 19933931; Mus musculus): On the basis of bioinformatics tools, biochemical assays, and in vivo models, we demonstrate that (1) insulin-like growth factor-1 (IGF-1) and IGF-1 receptor are targets of miR-1
20. miR-155 (microRNA) represses the expression of SPI1 by post transcriptional regulation.
  Evidence (PMID 22195016; Mus musculus): Our results elucidate a negative feedback circuit in which IGF-1-stimulated miR-133 in turn represses IGF-1R expression to modulate the IGF-1R signaling pathway during skeletal myogenesis.
21. PDPK1 (3-phosphoinositide-dependent protein kinase 1) up-regulates AKT1 by phosphorylation at Ser473 (RPHFPQFsYSASGTA), Thr308 (KDGATMKtFCGTPEY).
  Evidence (PMID 10226025; Homo sapiens, brain): We have partially purified a kinase from brain extract that phosphorylates Ser473 of PKBalpha in a PtdIns(3,4,5)P3-dependent manner and that is immunoprecipitated with PDK1 antibodies.
  Evidence (PMID 21798082; Homo sapiens): Pip3 acts in turn as a docking site for two kinases, phosphoinositidedependent kinase 1 (pdk1) and akt, and the subsequent phosphorylation of akt at serine 308 by pdk1, leading to akt activation.
  Evidence (PMID 12167717; Homo sapiens): Together, these results suggest a mechanism in which 3' phosphoinositide lipid-dependent translocation of pkb to the plasma membrane promotes serine 473 phosphorylation, which is, in turn, necessary for pdk1-mediated phosphorylation of threonine 308 and, consequentially, full pkb activation.
  Evidence (PMID 10226025; Homo sapiens, brain): Protein kinase b (pkb) is activated by phosphorylation of thr308 and of ser473. Thr308 is phosphorylated by the 3-phosphoinositide-dependent protein kinase-1 (pdk1) but the identity of the kinase that phosphorylates ser473 (provisionally termed pdk2) is unknown.
  Evidence (PMID 12808134; Homo sapiens): Akt1 and akt2 are phosphorylated and activated by the protein kinase pdk1 at thr-308 or thr-309, respectively, in the activation t-loop, and further activation occurs through phosphorylation at ser-473 or ser-474, respectively. In this paper, we demonstrate that this is indeed the case, and report the purification and initial characterization of a 3 phosphoinositide-dependent protein kinase, pdk1, which activates pkb by phosphorylating it at thr308. Akt is directly phosphorylated and activated by pdk1. Akt/pkb activation requires the phosphorylation of thr308 in the activation loop by the phosphoinositide-dependent kinase 1 (pdk1).
22. PDPK1 up-regulates the activity of AKT1 by phosphorylation at Thr308 (KDGATMKtFCGTPEY).
  Evidence (PMID 19951971): PIP3 recruits PDK1 and AKT to the plasma membrane, where PDK1 phosphorylates AKT on Thr308 in the activation loop of the kinase domain.
  Evidence (PMID 15718470; Homo sapiens, HeLa cell): Akt/PKB activation requires the phosphorylation of Thr308 in the activation loop by the phosphoinositide-dependent kinase 1 (PDK1) and Ser473 within the carboxyl-terminal hydrophobic motif by an unknown kinase.
23. PDPK1 destabilizes PDPK1 by phosphorylation at Ser241 (SKQARANsFVGTAQY).
  Evidence (PMID 12177059; in vitro): PDK1 kinase activity is negatively regulated by binding to 14-3-3 through the PDK1 autophosphorylation site Ser-241. PDK1 binds to 14-3-3 in vivo and in vitro through the residues surrounding the autophosphorylation site Ser-241 and that the association is achieved only when Ser-241 has been phosphorylated
24. PDPK1 up-regulates the activity of PDPK1 by phosphorylation at Ser241 (SKQARANsFVGTAQY).
  Evidence (PMID 11481331; Homo sapiens): In terms of the modulation of PDK1 activity by reversible phosphorylation, five pS sites have been identified on PDK1 in vivo, but only one of these sites, Ser-241 in the activation loop of PDK1, is essential for activity. It seems likely that PDK1 autophosphorylates itself on this residue.
  Evidence (PMID 10455013; Homo sapiens): Pdk1 is itself phosphorylated in vivo and whether phosphorylation plays a role in regulating its activity/ phosphorylation of ser-241 is essential for the activity of 3-phosphoinositide-dependent protein kinase-1
25. PDPK1 acts, with unknown effect, on PDPK1 by phosphorylation at Ser410 (GLPQRSGsNIEQYIH), Ser25 (VVLCSCPsPSMVRTQ), Ser396 (SSSSSSHsLSASDTG), Ser393 (MQVSSSSsSHSLSAS).
  Evidence (PMID 10455013; Homo sapiens): 3-phosphoinositide-dependent protein kinase-1 (pdk1) expressed in unstimulated 293 cells was phosphorylated at ser-25, ser-241, ser-393, ser-396 and ser-410 and the level of phosphorylation of each site was unaffected by stimulation with insulin-like growth factor-1. Mutation of ser-241 to ala abolished pdk1 activity, whereas mutation of the other phosphorylation sites individually to ala did not affect pdk1 activity
26. MYC (Myc proto-oncogene protein) represses the expression of miR-23b (microRNA) by transcriptional regulation.
  Evidence (PMID 16731620; Mus musculus): Moreover, both loci encoding miR-1, miR-1-1, and miR-1-2, and two of the three encoding miR-133, miR-133a-1 and miR-133a-2, are strongly induced during myogenesis.[…]By using CHIP analysis, we demonstrate that the myogenic factors Myogenin and MyoD bind to regions upstream of these microRNAs and, therefore, are likely to regulate their expression.
27. MYOG (Myogenin) up-regulates Skeletal_muscle_differentiation (phenotype) (indirect).
  Evidence (PMID 28163303; Homo sapiens, skeletal muscle): During early stages of myogenesis, CIITA binds directly to myogenin (MYOG) and inactivates it, preventing MYOG-mediated induction of myogenic genes that are required for muscle differentiation and function
  Evidence (PMID 8288123; Homo sapiens, muscle): The myogenic regulators myod, myogenin, myf5, and mrf4 share -80% amino acid identity within a basic helix-loop--helix (bhlh) motif that mediates dimerization and dna binding. / myogenic bhlh proteins form heterodimers with ubiquitous bhlh proteins, known as e proteins, and activate the transcription of muscle-specific genes by binding to the e-box consensus sequence (canntg) in muscle gene promoters and enancers.
28. MYOG up-regulates the activity of Skeletal_muscle_differentiation (phenotype) (indirect).
  Evidence (PMID 7532173; skeletal muscle): These results suggest that at least initially, the muscle-forming regions contained cells with myogenic potential, and that this potential is lost in the myogenin mutants as development proceeds.
29. MYOG up-regulates MYOG by transcriptional regulation; target in SWI/SNF complex.
  Evidence (PMID 17194702; Homo sapiens): Upon the expression of myogenin, myogenin, mef2d, and brg1 localize to the myogenin promoter to maintain myogenin expression./ Swi/snf chromatin-remodeling activity is required for myogenin expression in differentiated skeletal muscle
30. MYOG destabilizes PAX7 (indirect).
  Evidence (PMID 17548510; Mus musculus, C3H10T1/2 cell): Indeed, we observed a reduction in Pax7 protein levels upon ectopic myogenin expression in MM14 myoblasts, even under proliferation conditions
31. MYOG up-regulates the quantity of mir-133a2 (microRNA) by transcriptional regulation (indirect).
  Evidence (PMID 18619954; Mus musculus): We found that directed expression of MRFs in the neural tube of chicken embryos induced ectopic expression of miR-1 and miR-206. Conversely, the lack of Myf5 but not of MyoD resulted in a loss of miR-1 and miR-206 expression.
32. SPI1 (Transcription factor PU.1) increases the expression of miR-155 (microRNA) by transcriptional regulation (indirect).
  Evidence (PMID 25092144; Homo sapiens): We showed a strong induction of miR-155 promoter activity by p65. We demonstrate that NF-κB (p65) directly binds to the miR-155 promoter in FLT3-ITD-associated MV4;11 cells.
33. SPI1 increases the expression of miR-146a (microRNA) by transcriptional regulation (indirect).
  Evidence (PMID 21730352; Mus musculus): We provide evidence that PU.1 directly controls expression of at least 4 of these miRs (miR-146a, miR-342, miR-338, and miR-155) through temporally dynamic occupation of binding sites within regulatory chromatin regions adjacent to their genomic coding loci. We conclude that PU.1 bound to open chromatin near 4 of its induced miR loci with 2 types of kinetics: (1) permanent (miR-146a, miR-342, and miR-338) and (2) transient (miR-155) during myeloid differentiation.
34. SPI1 increases the expression of SPI1 by transcriptional regulation (indirect).
  Evidence (PMID 15767686; Homo sapiens): These data suggest that a potential positive autoregulatory loop mediated through an upstream regulatory element is essential for proper PU.1 gene expression.These data demonstrate that PU.1 protein is in a complex binding to a site within the kb −14 URE, suggesting that autoregulation through this region might be important for expression of PU.1.
35. AKT1 (RAC-alpha serine/threonine-protein kinase) up-regulates the activity of AKT1 by phosphorylation at Ser246 (LSRERVFsEDRARFY), Thr72 (TERPRPNtFIIRCLQ).
  Evidence (PMID 16549426; in vitro): Autophosphorylation of Akt on Thr-72 and Ser-246 appeared to require prior phosphorylation of Akt on Thr-308 and Ser-473. Compared with wild-type Akt, Akt/T72A/S246A mutant exhibited markedly reduced basal Akt kinase activity and response to cellular stimulation by insulin-like growth factor-1, and also conferred less cellular resistance to doxorubicin-induced apoptosis.
36. AKT1 destabilizes FOXO3 by phosphorylation at Ser253 (APRRRAVsMDNSNKY), Ser315 (DFRSRTNsNASTVSG), Thr32 (QSRPRSCtWPLQRPE).
  Evidence (PMID 19951971): AKT phosphorylates FOXO3a at three conserved sites (Thr32, Ser253 and Ser315), therefore creating binding sites for the 14-3-3 chaperone proteins and leading to the active export of FOXO3a to the cytoplasm where it is targeted for proteasomal degradation.
37. AKT1 up-regulates the activity of MEF2C (indirect).
  Evidence (PMID 10896679; Homo sapiens, myoblast, muscle, skeletal muscle): Two candidates that may function as mediators of pi3-k in the phosphorylation of mef2 proteins are pkb and big map kinase 1.
38. AKT1 down-regulates the activity of FOXO3 by phosphorylation at Ser253 (APRRRAVsMDNSNKY), Ser315 (DFRSRTNsNASTVSG), Thr32 (QSRPRSCtWPLQRPE).
  Evidence (PMID 19188143; Homo sapiens): Akt-dependent phosphorylation of foxo3a (thr32, ser253, and ser315 for human foxo3) enhances foxo3a/14?3?3 Interaction and promotes foxo3a nuclear export to the cytoplasm, resulting in the repression of foxo3a transcriptional function
  Evidence (PMID 19188143; Homo sapiens): Akt-dependent phosphorylation of foxo3a (thr32, ser253, and ser315 for human foxo3) enhances foxo3a/14-3-3 Interaction and promotes foxo3a nuclear export to the cytoplasm, resulting in the repression of foxo3a transcriptional function
  Evidence (PMID 21798082; Homo sapiens): Akt inactivates protein degradation by phosphorylating and thus repressing the transcription factors of the foxo family, and stimulates protein synthesis via the mammalian target of rapamycin (mtor) and glycogen synthase kinase 3b (gsk3b).
39. IRS1 (Insulin receptor substrate 1) up-regulates the activity of PIK3CA by binding.
  Evidence (PMID 20966354; Homo sapiens): Irs proteins are capable of both regulating and activating pi3k, depending on the cell of origin.
40. FOXO3 (Forkhead box protein O3) increases the expression of MYOD1 by transcriptional regulation (indirect).
  Evidence (PMID 18854138; Homo sapiens, myoblast): Our cell-based assays and in vitro studies reveal a tight codependent partnership between foxo3 and pax3/7 to coordinately recruit rna polymerase ii and form a preinitiation complex (pic) to activate myod transcription in myoblasts.
41. FOXO3 up-regulates the quantity of FOXO3 by transcriptional regulation.
  Evidence (PMID 22848740): We show that FOXO3 binds and activates its own promoter via a positive autoregulatory feedback loop
42. FOXO3 increases the expression of DIO2 by transcriptional regulation (indirect).
  Evidence (PMID 20978344): Forkhead box O3 (FoxO3) was identified as a key molecule inducing D2 expression and thereby increasing intracellular T3 production. Accordingly, FoxO3-depleted primary myoblasts also had a differentiation deficit that could be rescued by high levels of T3.
43. PAX7 (Paired box protein Pax-7) increases the expression of MYOD1 by transcriptional regulation (indirect).
  Evidence (PMID 18854138; Homo sapiens): Our cell-based assays and in vitro studies reveal a tight codependent partnership between foxo3 and pax3/7 to coordinately recruit rna polymerase ii and form a preinitiation complex (pic) to activate myod transcription in myoblasts.
44. PAX7 destabilizes MYOD1 (indirect).
  Evidence (PMID 17548510; Mus musculus): Previously, we showed that Pax7 overexpression in adult primary myoblasts down-regulates MyoD and prevents myogenin induction, inhibiting myogenesis. We show that Pax7 prevents muscle differentiation independently of its transcriptional activity, affecting MyoD function. [...] Pax7 expression affects MyoD protein stability
45. PAX7 down-regulates Skeletal_muscle_differentiation (phenotype) (indirect).
  Evidence (PMID 22493066; Homo sapiens, skeletal muscle, satellite cell): Constitutive Notch Activation Upregulates Pax7 and Promotes the Self-Renewal of Skeletal Muscle Satellite Cells
46. PAX7 increases the expression of MYF5 by transcriptional regulation.
  Evidence (PMID 18066051): Together, these experiments indicate that Pax7 enforces satellite cell commitment by recruiting a HMT complex to Myf5, resulting in transcriptional activation.
  Evidence (PMID 29681515; Mus musculus): Carm1 specifically methylates Pax7 at multiple arginine residues in the N terminus of Pax7, facilitating the recruitment of the ASH2L:MLL1/2:WDR5:RBBP5 histone H3 lysine 4 (H3K4) methyltransferase complex to the proximal promoter of Myf5 resulting in permissive H3K4 tri-methylation (H3K4me3) of the surrounding chromatin
47. PIK3CA (Phosphatidylinositol 4,5-bisphosphate 3-kinase catalytic subunit alpha isoform) up-regulates the activity of AKT1 (indirect).
  Evidence (PMID 9346240; Homo sapiens, neuron): Growth factors can promote cell survival by activating the phosphatidylinositide-3'-OH kinase and its downstream target, the serine-threonine kinase Akt
  Evidence (PMID 12167717; Homo sapiens, breast cancer cell): PKB induction requires phosphorylation of two critical residues, threonine 308 in the activation loop and serine 473 near the carboxyl terminus. Membrane localization of PKB was found to be a primary determinant of serine 473 phosphorylation. PI3K activity was equally important for promoting phosphorylation of serine 473,
  Evidence (PMID 16293724; Homo sapiens, colonic cancer cell): We show that PGE2 stimulates colon cancer cell growth through its heterotrimeric guanine nucleotide-binding protein;G protein)-coupled receptor, EP2, by a signaling route that involves the activation of phosphoinositide 3-kinase and the protein kinase Akt
  Evidence (PMID 19573809; Homo sapiens, breast cancer cell): However, here we show through phosphoprotein profiling and functional genomic studies that many PIK3CA mutant cancer cell lines and human breast tumors exhibit only minimal AKT activation and a diminished reliance on AKT for anchorage-independent growth
48. PIK3CA down-regulates the activity of IRS1 (indirect).
  Evidence (PMID 11160134; Homo sapiens): Ly294002 or wortmannin were used to determine whether pi 3-kinasedependent pathways mediate ser307 phosphorylation during insulin/igf-1 or TNF-alpha Stimulation. As expected, the pi-3 kinase inhibitors ly294002 or wortmannin inhibited activation of pkb/akt in insulin or igf-1 stimulated 3t3-l1 preadipocytes, but were without effect on erk1/2. these results suggest that elements of the pi 3-kinase cascade mediate insulin/igf-1stimulated phosphorylation of ser307
49. PIK3CA up-regulates the quantity of PIP3 (small molecule) by chemical modification.
  Evidence (PMID 24647478; Homo sapiens; AKT is a serine-threonine protein kinase that plays important roles in cell growth, proliferation and apoptosis. It is activated after binding to phosphatidylinositol phosphates (PIPs) with phosphate s at positions 3, 4 and 3,4,5 on the inositol ring): Stimulation of tyrosine kinase receptors initiates a signaling cascade that activates pi3k. Activated pi3k uses pip2 to generate pip3, which recruit akt to the plasma membrane through its pleckstrin homology (ph) domain, permitting its activation by pdks.
  Evidence (PMID 24367090; Homo sapiens; AKT is a serine-threonine protein kinase that plays important roles in cell growth, proliferation and apoptosis. It is activated after binding to phosphatidylinositol phosphates (PIPs) with phosphate s at positions 3, 4 and 3,4,5 on the inositol ring): Insulin activation of phosphoinositide 3-kinase (pi3k) signaling regulates glucose homeostasis through the production of phosphatidylinositol 3,4,5-trisphosphate (pip3). The dual-specificity phosphatase and tensin homolog deleted on chromosome 10 (pten) blocks pi3k signaling by dephosphorylating pip3, and is inhibited through its interaction with phosphatidylinositol 3,4,5-trisphosphate-dependent rac exchanger 2
50. MEF2C (Myocyte-specific enhancer factor 2C) up-regulates Skeletal_muscle_differentiation (phenotype) (indirect).
  Evidence (PMID 10082551; Homo sapiens, muscle, skeletal muscle): During embryogenesis, the MEF2 genes are expressed throughout developing skeletal and cardiac muscle lineages, as well as in the nervous system (19, 42, 65, 68).MEF2C is the first member of the family to be expressed in developing muscle cell lineages, with transcripts appearing in precardiac cells by about embryonic day 7.75 and in skeletal muscle precursor cells within the myotome of the developing somites by embryonic day 8.5. Soon thereafter, the other MEF2 genes are expressed in overlapping patterns (19). After birth, the expression of MEF2A, -B, and -Dbecomes ubiquitous, whereas the expression of MEF2C becomes restricted to skeletal muscle, brain, and spleen
51. MEF2C up-regulates the activity of MYOD1 by binding.
  Evidence (PMID 9418854; Homo sapiens): Myod-e protein heterodimers interact with mef2 proteins to synergistically activate myogenesis.
52. PIP3 (small molecule) up-regulates the activity of AKT1 by relocalization.
  Evidence (PMID 21798082; Homo sapiens): Pip3 acts in turn as a docking site for two kinases, phosphoinositidedependent kinase 1 pdk1) and akt, and the subsequent phosphorylation of akt at serine 308 by pdk1, leading to akt activation.
  Evidence (PMID 23633519; Homo sapiens): Akt is a serine-threonine protein kinase that plays important roles in cell growth, proliferation and apoptosis. It is activated after binding to phosphatidylinositol phosphates pips) with phosphate groups at positions 3,4 and 3,4,5 on the inositol ring.
  Evidence (PMID 23119004; Homo sapiens): Binding of igf to igf-ir activates pi3k to generate pip3 which in turn recruits and activates proteins that contain a pleckstrin homology ph) domain, including akt and pdk1.
53. PIP3 (small molecule) up-regulates the activity of PDPK1 by chemical activation.
  Evidence (PMID 9094314; in vitro): We tested the kinase in the presence of several inositol phospholipids and found that only low micromolar concentrations of the D enantiomers of either phosphatidylinositol 3,4,5-triphosphate (PtdIns(3,4,5)P3) or PtdIns(3,4)P2 were effective in potently activating the kinase, which has been named PtdIns(3,4,5)P3-dependent protein kinase-1 (PDK1)
  Evidence (PMID 19951971; Homo sapiens): PIP3 recruits PDK1 and AKT to the plasma membrane, where PDK1 phosphorylates AKT on Thr308 in the activation loop of the kinase domain.
54. PIP3 (small molecule) up-regulates the activity of PDPK1 by relocalization.
  Evidence (PMID 21798082; Homo sapiens): Pip3 acts in turn as a docking site for two kinases, phosphoinositide-dependent kinase 1 (PDK1) and AKT, and the subsequent phosphorylation of AKT at serine 308 by PDK1, leading to AKT activation.
  Evidence (PMID 9637919; Chlorocebus aethiops): In response to PDGF, binding of ptdlns (3,4,5)p3 and/or ptdlns(3,4)p2 to the PH domain of PDK-1 causes its translocation to the plasma membrane where it co-localises with PKB, significantly contributing to the scale of PKB activation.
55. MYF5 (Myogenic factor 5) up-regulates Skeletal_muscle_differentiation (phenotype) (indirect).
  Evidence (PMID 8288123; Homo sapiens): The myogenic regulators myod, myogenin, myf5, and mrf4 share -80% amino acid identity within a basic helix-loop--helix (bhlh) motif that mediates dimerization and dna binding. / myogenic bhlh proteins form heterodimers with ubiquitous bhlh proteins, known as e proteins, and activate the transcription of muscle-specific genes by binding to the e-box consensus sequence (canntg) in muscle gene promoters and enhancers.
56. MYF5 up-regulates the quantity of mir-206 (microRNA) by transcriptional regulation.
  Evidence (PMID 16731620; Mus musculus): Moreover, both loci encoding miR-1, miR-1-1, and miR-1-2, and two of the three encoding miR-133, miR-133a-1 and miR-133a-2, are strongly induced during myogenesis.[…]By using CHIP analysis, we demonstrate that the myogenic factors Myogenin and MyoD bind to regions upstream of these microRNAs and, therefore, are likely to regulate their expression.
57. DIO2 (Type II iodothyronine deiodinase) increases the expression of MYOD1 by transcriptional regulation (indirect).
  Evidence (PMID 20978344; Homo sapiens): The active thyroid hormone 3,5,3' triiodothyronine (T3) is a major regulator of skeletal muscle function. The deiodinase family of enzymes controls the tissue-specific activation and inactivation of the prohormone thyroxine (T4). Here we show that type 2 deiodinase (D2) is essential for normal mouse myogenesis and muscle regeneration. Indeed, D2-mediated increases in T3 were essential for the enhanced transcription of myogenic differentiation 1 (MyoD) and for execution of the myogenic program.
58. mir-206 (microRNA) down-regulates the quantity of PAX7 by post transcriptional regulation.
  Evidence (PMID 20819939; Mus musculus): We show that miR-1 and miR-206 facilitate satellite cell differentiation by restricting their proliferative potential. We identify Pax7 as one of the direct regulatory targets of miR-1 and miR-206. Inhibition of miR-1 and miR-206 substantially enhances satellite cell proliferation and increases Pax7 protein level in vivo

Genes: AHDC1, AKT1, DIO2, FOXO3, IGF1, IGF1R, IGFBP5, IRS1, MEF2C, MEOX2, MYC, MYF5, MYOD1, MYOG, NFKB1, PAX7, PDPK1, PIK3CA, RELA, SPI1, ZBTB16, ZEB2

Pathway: Satellite: miRNA network
SIGNOR pathway: SIGNOR-SMN

Growing evidence indicates that microRNAs significantly impact muscle growth, regeneration and metabolism. MicroRNAs have a great potential to become diagnostic and/or prognostic markers, therapeutic agents and therapeutic targets (Wang, 2014)